Pathway: phosphatidylethanolamine biosynthesis
Organism: Gallus gallus (Chicken)

Class: Phospholipid metabolism

Sub-pathway: phosphatidylethanolamine from ethanolamine
Step 3 of 3: Choline/ethanolaminephosphotransferase 1, gene CEPT1, UniProt Q5ZKD1, EC 2.7.8.1, 2.7.8.2, 2.7.8.22
  CDP-ethanolamine + a 1,2-diacyl-sn-glycerol => a 1,2-diacyl-sn-glycero-3-phosphoethanolamine + CMP + H(+) [RHEA:32943]
  CDP-choline + a 1,2-diacyl-sn-glycerol => a 1,2-diacyl-sn-glycero-3-phosphocholine + CMP + H(+) [RHEA:32939]
  1-O-alkyl-2-acyl-sn-glycerol + CDP-choline => a 1-O-alkyl-2-acyl-sn-glycero-3-phosphocholine + CMP + H(+) [RHEA:36179]
  a 1-O-(1Z-alkenyl)-2-acyl-sn-glycerol + CDP-choline => a 1-O-(1Z-alkenyl)-2-acyl-sn-glycero-3-phosphocholine + CMP + H(+) [RHEA:36227]
  1,2-dioctanoyl-sn-glycerol + CDP-choline => 1,2-dioctanoyl-sn-glycero-3-phosphocholine + CMP + H(+) [RHEA:54232]
  1,2-didecanoyl-sn-glycerol + CDP-choline => 1,2-didecanoyl-sn-glycero-3-phosphocholine + CMP + H(+) [RHEA:54236]
  CDP-choline + 1,2-di-(9Z-octadecenoyl)-sn-glycerol => 1,2-di-(9Z-octadecenoyl)-sn-glycero-3-phosphocholine + CMP + H(+) [RHEA:54240]
  1-hexadecanoyl-2-(9Z-octadecenoyl)-sn-glycerol + CDP-choline => 1-hexadecanoyl-2-(9Z-octadecenoyl)-sn-glycero-3-phosphocholine + CMP + H(+) [RHEA:54244]
  CDP-ethanolamine + 1,2-di-(9Z-octadecenoyl)-sn-glycerol => 1,2-di-(9Z-octadecenoyl)-sn-glycero-3-phosphoethanolamine + CMP + H(+) [RHEA:54248]
  1-hexadecanoyl-2-(9Z-octadecenoyl)-sn-glycerol + CDP-ethanolamine => 1-hexadecanoyl-2-(9Z-octadecenoyl)-sn-glycero-3-phosphoethanolamine + CMP + H(+) [RHEA:54252]
  1-hexadecanoyl-2-(4Z,7Z,10Z,13Z,16Z,19Z-docosahexaenoyl)-sn-glycerol + CDP-choline => 1-hexadecanoyl-2-(4Z,7Z,10Z,13Z,16Z,19Z-docosahexaenoyl)-sn-glycero-3-phosphocholine + CMP + H(+) [RHEA:54332]
  1,2-di-(9Z-hexadecenoyl)-sn-glycerol + CDP-choline => 1,2-di-(9Z-hexadecenoyl)-sn-glycero-3-phosphocholine + CMP + H(+) [RHEA:54336]
  1,2-di-(9Z-hexadecenoyl)-sn-glycerol + CDP-ethanolamine => 1,2-di-(9Z-hexadecenoyl)-sn-glycero-3-phosphoethanolamine + CMP + H(+) [RHEA:54340]
  1-O-hexadecyl-2-acetyl-sn-glycerol + CDP-choline => 1-O-hexadecyl-2-acetyl-sn-glycero-3-phosphocholine + CMP + H(+) [RHEA:54348]
  1-O-hexadecyl-2-(5Z,8Z,11Z,14Z-eicosatetraenoyl)-sn-glycerol + CDP-choline => 1-O-hexadecyl-2-(5Z,8Z,11Z,14Z)-eicosatetraenoyl-sn-glycero-3-phosphocholine + CMP + H(+) [RHEA:54352]
  Cofactors: Mg(2+), Mn(2+)
  Location: Endoplasmic reticulum membrane; Multi-pass membrane protein. Nucleus membrane; Multi-pass membrane protein
  Function: Catalyzes both phosphatidylcholine and phosphatidylethanolamine biosynthesis from CDP-choline and CDP-ethanolamine, respectively. Involved in protein-dependent process of phospholipid transport to distribute phosphatidyl choline to the lumenal surface. Has a higher cholinephosphotransferase activity than ethanolaminephosphotransferase activity.
  Evidence for the pathway: by similarity
